Caption: The RTK inhibitor sunitinib in combination therapy with ketoconazole in RCC. The exosomes secreted from tumor cells affect the cells in the tumor microenvironment, leading to drug resistance and immune escape. The ESCRT pathway is one of the central components responsible for the biogenesis of exosomes. Lipids such as ceramide are generated by neutral sphingomyelinase (nSMAse-2), which is necessary for vesicle budding during ILV formation. Rab GTPases lead to the docking of MVBs to the plasma membrane (PM). Ketoconazole leads to the downregulation of Alix, nSMAse-2, and Rab27a, inhibiting exosome biogenesis and secretion and leading to a decrease in tumor growth [,]. Created with BioRender.com, accessed on 15 August 2023. Abbreviations—VEGFR: vascular endothelial growth factor receptor; PDGFR: platelet-derived growth factor receptor: ILV: intraluminal vesicles: ESCRT: endosomal sorting complex required for transport; MVB: multivesicular bodies: PM: plasma membrane.
Paper: Exosomes in the Diagnosis and Treatment of Renal Cell Cancer. Stergios Boussios, et al. Int J Mol Sci. 2023 Sep;24(18):14356. PMC10531522, F2
Pathway figure: Exosomes in the Diagnosis and Treatment of Renal Cell Cancer
